MNXR133950: membrane alanyl aminopeptidase

Reaction: L-leucine (MNXM1106761) + L-phenylalanine (MNXM741664) = Leu-Phe (MNXM1371378) + H2O (WATER)
Mass and charge balanced.
EC numbers: 3.4.11.2 (membrane alanyl aminopeptidase)

The same reaction in each source database:
- SABIO-RK 9734: H2O + Leu-Phe = Phenylalanine + Leucine
